Reaction: 1,2-Diacyl-sn-glycerol(16:0/18:3(9Z,12Z,15Z)) + H2O = (9Z,12Z,15Z)-octadecatrienoate + 1-monoacylglycerol (16:0)
Not balanced or not checked.

The same reaction in each source database:
- BiGG: H+ + Alpha-Linolenic acid, C18:3, n-3 + 1-monoacylglycerol (16:0) = H2O H2O + 1,2-Diacyl-sn-glycerol(16:0/18:3(9Z,12Z,15Z))

Names: Diacylglycerol acylhydrolase (16:0/18:3(9Z,12Z,15Z))

Source identifiers: BiGG DAGAH_PALM_ALNA_c
MetaNetX MNXR155543
